Gene cluster studied by experiment.
Organism: Bacteroides cellulosilyticus
Genome: CP012801.1, 1905313-1924770
Loci: BcellWH2_01660-BcellWH2_01668
Evidence: RNA-Seq
PMID: 23976882

Genes in order:

BcellWH2_01660 (bglA_1), 1-1887 (-): CAZyme, GH43_24 + GH16_3
BcellWH2_01661 (glcA), 1980-3452 (-): CAZyme, GH16_3
BcellWH2_01662 (nagJ), 3472-4371 (-): CAZyme, CBM32
BcellWH2_01663, 4405-6072 (-): SusD family protein
BcellWH2_01664, 6103-9123 (-): transporter, TC 1.B.14.6.1
BcellWH2_01665, 9159-11084 (-): SusD family protein
BcellWH2_01666, 11134-14289 (-): transporter, TC 1.B.14.6.1
BcellWH2_01667, 14347-14913 (-): hypothetical protein
BcellWH2_01668 (todS_9), 15247-19458 (-): transcription factor, HTH_AraC,DBD-SUPERFAMILY + 0035607

The entry described above is arabinogalactan degradation locus of Bacteroides cellulosilyticus (PUL0535).